# 40S ribosomal subunit, cytoplasmic 1

Organism: Homo sapiens

## Subunits
40S ribosomal protein S30 (FAU, UniProt P62861)
40S ribosomal protein S10 (RPS10, UniProt P46783). Component of the 40S ribosomal subunit.
40S ribosomal protein S11 (RPS11, UniProt P62280)
40S ribosomal protein S12 (RPS12, UniProt P25398)
40S ribosomal protein S13 (RPS13, UniProt P62277)
40S ribosomal protein S14 (RPS14, UniProt P62263)
40S ribosomal protein S15 (RPS15, UniProt P62841)
40S ribosomal protein S15a (RPS15A, UniProt P62244)
40S ribosomal protein S16 (RPS16, UniProt P62249)
40S ribosomal protein S17 (RPS17, UniProt P08708)
40S ribosomal protein S18 (RPS18, UniProt P62269). Located at the top of the head of the 40S subunit, it contacts several helices of the 18S rRNA.
40S ribosomal protein S19 (RPS19, UniProt P39019). Required for pre-rRNA processing and maturation of 40S ribosomal subunits.
40S ribosomal protein S2 (RPS2, UniProt P15880)
40S ribosomal protein S20 (RPS20, UniProt P60866)
40S ribosomal protein S21 (RPS21, UniProt P63220)
40S ribosomal protein S23 (RPS23, UniProt P62266)
40S ribosomal protein S24 (RPS24, UniProt P62847). Required for processing of pre-rRNA and maturation of 40S ribosomal subunits.
40S ribosomal protein S25 (RPS25, UniProt P62851)
40S ribosomal protein S26 (RPS26, UniProt P62854)
40S ribosomal protein S27 (RPS27, UniProt P42677)
Ubiquitin-40S ribosomal protein S27a (RPS27A, UniProt P62979). Ubiquitin: Exists either covalently attached to another protein, or free (unanchored). When covalently bound, it is conjugated to target proteins via an isopeptide bond either as a monomer (monoubiquitin), a polymer linked via different Lys residues of the ubiquitin (polyubiquitin chains) or a linear polymer linked via the initiator Met of the ubiquitin (linear polyubiquitin chains). Polyubiquitin chains, when attached to a target protein, have different functions depending on the Lys residue of the ubiquitin that is linked: Lys-6-linked may be involved in DNA repair; Lys-11-linked is involved in ERAD (endoplasmic reticulum-associated degradation) and in cell-cycle regulation; Lys-29-linked is involved in lysosomal degradation; Lys-33-linked is involved in kinase modification; Lys-48-linked is involved in protein degradation via the proteasome; Lys-63-linked is involved in endocytosis, DNA-damage responses as well as in signaling processes leading to activation of the transcription factor NF-kappa-B. Linear polymer chains formed via attachment by the initiator Met lead to cell signaling. Ubiquitin is usually conjugated to Lys residues of target proteins, however, in rare cases, conjugation to Cys or Ser residues has been observed. When polyubiquitin is free (unanchored-polyubiquitin), it also has distinct roles, such as in activation of protein kinases, and in signaling.
40S ribosomal protein S28 (RPS28, UniProt P62857)
40S ribosomal protein S29 (RPS29, UniProt P62273)
40S ribosomal protein S3 (RPS3, UniProt P23396), EC 4.2.99.18. Involved in translation as a component of the 40S small ribosomal subunit (PubMed:8706699). Has endonuclease activity and plays a role in repair of damaged DNA (PubMed:7775413). Cleaves phosphodiester bonds of DNAs containing altered bases with broad specificity and cleaves supercoiled DNA more efficiently than relaxed DNA (PubMed:15707971). Displays high binding affinity for 7,8-dihydro-8-oxoguanine (8-oxoG), a common DNA lesion caused by reactive oxygen species (ROS) (PubMed:14706345). Has also been shown to bind with similar affinity to intact and damaged DNA (PubMed:18610840). Stimulates the N-glycosylase activity of the base excision protein OGG1 (PubMed:15518571). Enhances the uracil excision activity of UNG1 (PubMed:18973764). Also stimulates the cleavage of the phosphodiester backbone by APEX1 (PubMed:18973764). When located in the mitochondrion, reduces cellular ROS levels and mitochondrial DNA damage (PubMed:23911537). Has also been shown to negatively regulate DNA repair in cells exposed to hydrogen peroxide (PubMed:17049931). Plays a role in regulating transcription as part of the NF-kappa-B p65-p50 complex where it binds to the RELA/p65 subunit, enhances binding of the complex to DNA and promotes transcription of target genes (PubMed:18045535). Represses its own translation by binding to its cognate mRNA (PubMed:20217897). Binds to and protects TP53/p53 from MDM2-mediated ubiquitination (PubMed:19656744). Involved in spindle formation and chromosome movement during mitosis by regulating microtubule polymerization (PubMed:23131551). Involved in induction of apoptosis through its role in activation of CASP8 (PubMed:14988002). Induces neuronal apoptosis by interacting with the E2F1 transcription factor and acting synergistically with it to up-regulate pro-apoptotic proteins BCL2L11/BIM and HRK/Dp5 (PubMed:20605787). Interacts with TRADD following exposure to UV radiation and induces apoptosis by caspase-dependent JNK activation (PubMed:22510408).
40S ribosomal protein S3a (RPS3A, UniProt P61247). May play a role during erythropoiesis through regulation of transcription factor DDIT3.
40S ribosomal protein S4, X isoform (RPS4X, UniProt P62701)
40S ribosomal protein S5 (RPS5, UniProt P46782)
40S ribosomal protein S6 (RPS6, UniProt P62753). May play an important role in controlling cell growth and proliferation through the selective translation of particular classes of mRNA.
40S ribosomal protein S7 (RPS7, UniProt P62081). Required for rRNA maturation.
40S ribosomal protein S8 (RPS8, UniProt P62241)
40S ribosomal protein S9 (RPS9, UniProt P46781)
40S ribosomal protein SA (RPSA, UniProt P08865). Required for the assembly and/or stability of the 40S ribosomal subunit. Required for the processing of the 20S rRNA-precursor to mature 18S rRNA in a late step of the maturation of 40S ribosomal subunits. Also functions as a cell surface receptor for laminin. Plays a role in cell adhesion to the basement membrane and in the consequent activation of signaling transduction pathways. May play a role in cell fate determination and tissue morphogenesis. Acts as a PPP1R16B-dependent substrate of PPP1CA. Also acts as a receptor for several other ligands, including the pathogenic prion protein, viruses, and bacteria.